A compound

Properties
Formula: C13H11NO3
Exact mass: 229.0739
Mol weight: 229.23

Classification
Phytochemical compounds > Alkaloids > Alkaloids derived from tryptophan and anthranilic acid > Quinoline alkaloids

The compound described above: gamma-Fagarine
KEGG compound C10676
Also called: Fagarine

Cross-references
CAS: 524-15-2
PubChem: 12859
ChEBI: 10562
KNApSAcK: C00002159
NIKKAJI: J6.637K
